Regulon: LiuQ regulon
Species: Leptothrix cholodnii SP-6
Database: RegPrecise 3
Biological process: Branched-chain amino acid degradation
Regulator family: TetR
Regulator locus tag: Lcho_2120
Regulog: LiuQ - Comamonadaceae
Regulator type: Transcription factor
Regulation mode: repressor
Size: 6 genes in 2 operons
Method: comparative genomics reconstruction; positions are relative to the first gene's start codon

Regulated operons:
- liuQ. Sites: ATGAGCTTTACTCAA at -131 (score 5); TTGAGTGATACTCAA at -18 (score 5.5). Genes: liuQ (Lcho_2120): Predicted transcriptional regulator LiuQ of leucine degradation pathway, TetR family.
- liuA-liuB-liuC-liuD-liuE. Sites: TTGAGTATCACTCAA at -175 (score 5.5); TTGAGTAAAGCTCAT at -62 (score 5). Genes: liuA (Lcho_2119): Isovaleryl-CoA dehydrogenase (EC 1.3.99.10); Acyl-CoA dehydrogenase, short-chain specific (EC 1.3.99.2); liuB (Lcho_2118): Methylcrotonyl-CoA carboxylase carboxyl transferase subunit (EC 6.4.1.4); liuC (Lcho_2117): Methylglutaconyl-CoA hydratase (EC 4.2.1.18); liuD (Lcho_2116): Methylcrotonyl-CoA carboxylase biotin-containing subunit (EC 6.4.1.4); liuE (Lcho_2115): Hydroxymethylglutaryl-CoA lyase (EC 4.1.3.4).
